Reaction: orotate (MNXM235) + succinate (MNXM25) = (S)-dihydroorotate (MNXM252) + fumarate (MNXM737340)
Mass and charge balanced.
Compounds:
- orotate (MNXM235; chebi:30839), C5H3N2O4, charge -1, SMILES O=C1C=C(C(=O)[O-])NC(=O)N1
- succinate (MNXM25; chebi:30031), C4H4O4, charge -2, SMILES O=C([O-])CCC(=O)[O-]
- (S)-dihydroorotate (MNXM252; chebi:30864), C5H5N2O4, charge -1, SMILES O=C1C[C@@H](C(=O)[O-])NC(=O)N1
- fumarate (MNXM737340; chebi:29806), C4H2O4, charge -2, SMILES O=C([O-])/C=C/C(=O)[O-]

The same reaction in each source database:
- BiGG: Orotate C5H3N2O4 + Succinate = (S)-Dihydroorotate + Fumarate
- KEGG: (S)-Dihydroorotate + Fumarate <=> Orotate + Succinate
- MetaCyc: (S)-dihydroorotate + fumarate => orotate + succinate
- Rhea: (S)-dihydroorotate + fumarate = orotate + succinate
- SABIO-RK: Fumarate + L-Dihydroorotate = Succinate + Orotate
- ModelSEED: Fumarate + S-Dihydroorotate = Succinate + Orotate
- VMH: Fumarate + (S)-dihydroorotate => Succinate + Orotate

Names: Fumarate dependent DHORD; (S)-dihydroorotate:fumarate oxidoreductase; DHOD (ambiguous); DHODase (ambiguous); DHORDfum; DHOdehase (ambiguous); dihydoorotic acid dehydrogenase (ambiguous); dihydroorotate dehydrogenase (ambiguous); dihydroorotate dehydrogenase (fumarate); dihydroorotate oxidase, pyr4 (gene name); RXN-9929.d; dihydroorotate oxidase (fumarate)
EC numbers: 1.3.98.1 (dihydroorotate oxidase (fumarate))
Source identifiers: BiGG DHORDfum, KEGG R01867, MetaCyc RXN-9929, Rhea 30059, SABIO-RK 7103, ModelSEED rxn13251, ModelSEED rxn37804, VMH DHORDfum
MetaNetX MNXR97425
